Organism: Homo sapiens
Source: DIANA-TarBase

Experimentally supported targets (84):
COX5B NUMB SCAF11 ITGA5 TMEM127 SLAMF7 CST3 AGPAT3 CCNI THSD4 PSMB5 RMI2 CORO1C ADAMTS1 PABPC4 H2BC5 SAR1A ARHGDIA ZNF792 TUBB2A HIVEP2 FBLN1 TUBA1C TRPC4AP WNK1
ICAM1 FBRS PCK2 CHD6 NDEL1 PRPF31 PCDH7 KMT2A DUSP5 SPRED1 BCL2L2 ATG2A MYH9 CEP170 DCAF7 RAI14 POU2F2 ABHD10 PRMT6 SNTB2 DMBT1 FMNL3 PRRC2A JUND RPS27L
LRRC41 RGMB IL17RB ALDOA TOPBP1 SRRM2 KDM2A CDC42EP1 ZFP36 SNTB1 SCD CALU GLRX3 S100A10 NSD2 ANP32B CCND1 KMT2D RPLP1 CTSB MKNK2 DNMBP ERBB2 PPP1R18 POLR2A
LY6G5B FHL2 SIKE1 NBR1 TJAP1 ARF6 AHNAK IGFBP7 CDC25B

microRNA: hsa-miR-486-3p
